LMNB2: innate immunity interactions
Curated in InnateDB. Organism: Homo sapiens.

- RNF2 interacts with LMNB2 (physical association). anti bait coimmunoprecipitation, epithelial cell, prostate gland, PMID 24457600; affinity chromatography technology, PMID 24457600
- SUZ12 interacts with LMNB2 (physical association). anti bait coimmunoprecipitation, epithelial cell, prostate gland, PMID 24457600; affinity chromatography technology, PMID 24457600